Trichosporonosis
KEGG disease H02428
Category: Fungal infectious disease

Trichosporonosis is a rare mycosis caused by various species in the Trichosporon genus. The first description of clinical isolates of Trichosporon spp. was in 1867. This yeast-like pathogen may cause deep-seated, mucosa-associated, or superficial infections. Invasive trichosporonosis is documented mostly in patients with hematological malignancies and other medical conditions associated with immunosuppression. The most common species are Trichosporon cutaneum and T. asahii.

Pathogens:
- Trichosporon asahii
- Trichosporon cutaneum

Subgroups:
- White piedra
- Summer-type hypersensitivity pneumonitis

Classification:
- Human diseases in ICD-11 classification > 01 Certain infectious or parasitic diseases > Mycoses > 1F2D  Non-dermatophyte superficial dermatomycoses
- Genome-based classification of infectious diseases > Fungal infections (mycosis) > Infections caused by ascomycetes

Cross-references:
- ICD-11: 1F2D.Y
- MeSH: D060586

References:
- Colombo AL et al. Current knowledge of Trichosporon spp. and Trichosporonosis. Clin Microbiol Rev 24:682-700 (2011) doi:10.1128/CMR.00003-11
- Chagas-Neto TC et al. Update on the genus Trichosporon. Mycopathologia 166:121-32 (2008) doi:10.1007/s11046-008-9136-x
- Tokimatsu I. [Trichosporonosis]. Med Mycol J 53:169-74 (2012) doi:10.3314/mmj.53.169
- Vazquez-Gonzalez D et al. Opportunistic yeast infections: candidiasis, cryptococcosis, trichosporonosis and geotrichosis. J Dtsch Dermatol Ges 11:381-93; quiz 394 (2013) doi:10.1111/ddg.12097
